Pseudomonas Lipid A Disaccharide (cpd17067) in ModelSEED biochemistry

formula C56H103N2O20P, charge 0

Formed in:
- Pseudomonas aeruginosa Lipid X + UDP-2-NH-(3OH-C12:0),3-O-(3OH-C10:0)glucosamine <=> UDP + H+ + Pseudomonas Lipid A Disaccharide (rxn13874)
Consumed in:
- ATP + Pseudomonas Lipid A Disaccharide <=> ADP + H+ + Pseudomonas aeruginosa Lipid A precursor (rxn13880)